Regulated entity: HOMER
Type: protein family
Organism: Homo sapiens
Identifier: SIGNOR-PF59
Members: HOMER1, HOMER2, HOMER3

Curated causal relations that act on it:
CAMK2A (Calcium/calmodulin-dependent protein kinase type II subunit alpha) down-regulates the activity of HOMER (protein family) by phosphorylation.
  Evidence (PMID 18480293; in vitro): Homer3 is phosphorylated at Ser120, Ser159, and Ser176 by CaMKII in vitro. Homer3 phosphorylation reduces its affinity for target molecules and modulates the Ca2+ signaling patterns induced by mGluR1α activation